A KEGG ortholog group

Functional classification
  KEGG Orthology (KO) > Not Included in Pathway or Brite > Unclassified: metabolism > Enzymes with EC numbers
  Enzymes > 2. Transferases > 2.7  Transferring phosphorus-containing groups > 2.7.1  Phosphotransferases with an alcohol group as acceptor > 2.7.1.231  this ortholog

The ortholog described above: 3-oxoisoapionate kinase
KEGG ortholog K23247
Symbol: oiaK
EC: 2.7.1.231

Cross-references
  COG: OG3395

References
  Carter MS et al. Functional assignment of multiple catabolic pathways for D-apiose. Nat Chem Biol 14:696-705 (2018) doi:10.1038/s41589-018-0067-7
